APP-PSEN2 complex
Homo sapiens, CORUM

Mutations in the presenilin 1 (PS1) and presenilin 2 (PS2) genes increase the production of the highly amyloidogenic 42-residue form of amyloid beta-protein (Abeta42) in a variety of cell lines and transgenic mice. APP-PS complexes were recovered from human 293 and HS683 cells. APP was consistently found to coimmunoprecipitate with PS1 or PS2 proteins. Full maturation of APP was not required for the interaction; most APP molecules complexed with PS were solely N-glycosylated. Such complexes exist under physiological conditions. Treatment of cells with brefeldin A or incubation at 20 degrees C did not block complex formation, suggesting that the association between APP and PS occurs in part in the endoplasmic reticulum. Complex formation was detected for both wt and mutant PS and APP proteins. Deletion of the APP C-terminal domain did not abrogate complex formation, suggesting that the interaction does not occur in the cytoplasmic domains of the proteins. APP or presenilin proteins carrying familial AD-linked missense mutations still can form complexes.

Synonyms: APP-PS2 complex
Functions: amyloid-beta binding; amyloid-beta formation; amyloid precursor protein catabolic process
Disease: APP and PSEN are involved in Alzheimer's disease.
Drugs: Aducanumab reduced brain amyloid-beta plaques in a time- and dose-dependent manner and a slowed decline in cognition in the high-dose treated group. It has been the first drug targeting the AD pathologic hallmark and has effectively reduced the clinical progression of the disease, however, was only effective in the mild or early stages of AD (PMID: 36775284). Lecanemab (Leqembi) did not slow cognitive decline in APOE4 carriers; rather, it enhanced the decline in study participants with 2 APOE4 genes (PMID: 37676096).
Cell line: human 293 and HS683 cells; transfected CHO cells
Purification: coimmunoprecipitation
Reference: PMID 9223340

Subunits (2):
- APP (amyloid beta precursor protein): Amyloid-beta precursor protein
- PSEN2 (presenilin 2): Presenilin-2
